Protein-omega-N-(ADP-D-ribosyl)-L-arginine (Homo sapiens): relations recorded in HumanCyc
Pathway Commons derived these pairs by rule from the database's reactions. Any PMIDs belong to those reactions, and may not test the pair.

Protein-omega-N-(ADP-D-ribosyl)-L-arginine is used to produce ADP-D-ribose(2-).